Network: INS-AKT signaling pathway
KEGG network element N01708, Homo sapiens
Type: Reference

Definition
INS -> INSR -> IRS -> PI3K

Steps
1. INS activates INSR.
2. INSR activates IRS (IRS1, IRS2, IRS4).
3. IRS activates PI3K (PIK3CA, PIK3CB, PIK3CD, PIK3R1, PIK3R2, PIK3R3).

Genes
  INS; insulin (GeneID 3630)
  INSR; insulin receptor (GeneID 3643)
  IRS1; insulin receptor substrate 1 (GeneID 3667)
  IRS2; insulin receptor substrate 2 (GeneID 8660)
  IRS4; insulin receptor substrate 4 (GeneID 8471)
  PIK3CA; phosphatidylinositol-4,5-bisphosphate 3-kinase catalytic subunit alpha (GeneID 5290)
  PIK3CB; phosphatidylinositol-4,5-bisphosphate 3-kinase catalytic subunit beta (GeneID 5291)
  PIK3CD; phosphatidylinositol-4,5-bisphosphate 3-kinase catalytic subunit delta (GeneID 5293)
  PIK3R1; phosphoinositide-3-kinase regulatory subunit 1 (GeneID 5295)
  PIK3R2; phosphoinositide-3-kinase regulatory subunit 2 (GeneID 5296)
  PIK3R3; phosphoinositide-3-kinase regulatory subunit 3 (GeneID 8503)

Network maps
  Hormone/cytokine signaling (nt06325)

Pathways
  Regulation of lipolysis in adipocytes (hsa04923)
  Insulin signaling pathway (hsa04910)
  Insulin resistance (hsa04931)

References
  Grabner GF et al. Lipolysis: cellular mechanisms for lipid mobilization from fat stores. Nat Metab 3:1445-1465 (2021) doi:10.1038/s42255-021-00493-6
  Kushi R et al. Insulin resistance and exaggerated insulin sensitivity triggered by single-gene mutations in the insulin signaling pathway. Diabetol Int 12:62-67 (2021) doi:10.1007/s13340-020-00455-5
  Li M et al. Trends in insulin resistance: insights into mechanisms and therapeutic strategy. Signal Transduct Target Ther 7:216 (2022) doi:10.1038/s41392-022-01073-0
